Organism: Homo sapiens
Type: enzyme
Location: Cell membrane; Multi-pass membrane protein
General function: Involved in G-protein coupled receptor protein signaling pathway
Specific function: This is one of the several different receptors for 5- hydroxytryptamine (serotonin), a biogenic hormone that functions as a neurotransmitter, a hormone, and a mitogen. The activity of this receptor is mediated by G proteins that stimulate adenylate cyclase. It has a high affinity for tricyclic psychotropic drugs
Domains: 7tm_1 (PF00001)

Associated metabolites
Ondansetron; Ziprasidone (PMID 17848919); Aripiprazole (PMID 17848919); Sertindole (PMID 11888555, 19506838)

Pathways
Excitatory Neural Signalling Through 5-HTR 6 and Serotonin (SMP00312)

Gene Ontology
Component: cell part; integral to membrane; intrinsic to membrane; membrane part
Process: g-protein coupled receptor protein signaling pathway; cell surface receptor linked signaling pathway; signaling pathway; signaling

References
PMID 15489334, PMID 16710414, PMID 16094384, PMID 7656980, PMID 8522988

Protein: 5-hydroxytryptamine receptor 6 (gene HTR6, UniProt P50406, HMDBP02713, locus 1p36-p35); also called 5-HT-6, 5-HT6, Serotonin receptor 6